Formation, Pro-mutagenic DNA Adducts leads to Increase, DNA damage
Key event relationship 3762, AOP-Wiki
Upstream event: Formation, Pro-mutagenic DNA Adducts
Downstream event: Increase, DNA damage

Part of:
- DNA adduct formation leading to kidney failure (AOP 472)